RHEA:13205: UTP-monosaccharide-1-phosphate uridylyltransferase

Enzyme classification: EC 2.7.7.64, UTP-monosaccharide-1-phosphate uridylyltransferase
Equation: a monosaccharide 1-phosphate + UTP + H(+) = a UDP-monosaccharide + diphosphate
Participants:
- a monosaccharide 1-phosphate [monosaccharide 1-phosphate(2−)]: CHEBI:140358; formula O4PR, charge -2; SMILES *OP(=O)([O-])[O-]
- UTP [UTP(4−)]: CHEBI:46398; formula C9H11N2O15P3, charge -4; SMILES O=c1ccn([C@@H]2O[C@H](COP(=O)([O-])OP(=O)([O-])OP(=O)([O-])[O-])[C@@H](O)[C@H]2O)c(=O)[nH]1
- H(+) [hydron]: CHEBI:15378; formula H, charge 1; SMILES [H+]
- a UDP-monosaccharide [UDP-monosaccharide(2−)]: CHEBI:140359; formula C9H11N2O12P2R, charge -2; SMILES *OP(=O)([O-])OP(=O)([O-])OC[C@H]1O[C@@H](n2ccc(=O)[nH]c2=O)[C@H](O)[C@@H]1O
- diphosphate [diphosphate(3−)]: CHEBI:33019; formula HO7P2, charge -3; SMILES O=P([O-])([O-])OP(=O)([O-])O
Reaction SMILES (left to right): *OP(=O)([O-])[O-].O=C1C=CN([C@@H]2O[C@H](COP(=O)([O-])OP(=O)([O-])OP(=O)([O-])[O-])[C@@H](O)[C@H]2O)C(=O)N1.[H+]>>*OP(=O)([O-])OP(=O)([O-])OC[C@H]1O[C@@H](N2C=CC(=O)NC2=O)[C@H](O)[C@@H]1O.O=P([O-])([O-])OP(=O)([O-])O
Status: approved, chemically balanced.
Gene Ontology function: GO:0051748 UTP-monosaccharide-1-phosphate uridylyltransferase activity
Cross-references: MetaCyc 2.7.7.64-RXN; KEGG R08845
General form of 5 reaction(s):
- N-acetyl-alpha-D-glucosamine 1-phosphate + UTP + H(+) = UDP-N-acetyl-alpha-D-glucosamine + diphosphate (RHEA:13509)
- alpha-D-galactose 1-phosphate + UTP + H(+) = UDP-alpha-D-galactose + diphosphate (RHEA:14209)
- alpha-D-xylose 1-phosphate + UTP + H(+) = UDP-alpha-D-xylose + diphosphate (RHEA:18389)
- alpha-D-glucose 1-phosphate + UTP + H(+) = UDP-alpha-D-glucose + diphosphate (RHEA:19889)
- N-acetyl-alpha-D-galactosamine 1-phosphate + UTP + H(+) = UDP-N-acetyl-alpha-D-galactosamine + diphosphate (RHEA:34363)

Enzymes curated in Swiss-Prot (6 proteins, 6 organisms):
- Arabidopsis thaliana (Mouse-ear cress): USP, UDP-sugar pyrophosphorylase (Q9C5I1)
- Cucumis melo (Muskmelon): USP, UDP-sugar pyrophosphorylase (Q0GZS3)
- Glycine max (Soybean) (Glycine hispida): USP1, UDP-sugar pyrophosphorylase 1 (Q09WE7)
- Oryza sativa subsp. indica (Rice): USP, UDP-sugar pyrophosphorylase (A2YGP6)
- Oryza sativa subsp. japonica (Rice): USP, UDP-sugar pyrophosphorylase (Q5Z8Y4)
- Pisum sativum (Garden pea) (Lathyrus oleraceus): USP, UDP-sugar pyrophospharylase (Q5W915)

Literature: PMID:15326166, PMID:17341835, PMID:4430676
